Ursolic Acid
Homo sapiens, Comparative Toxicogenomics Database, MeSH D000097245

Ursolic Acid results in decreased expression of protein:
- CCND3, CCNE1, CDK4, EIF4EBP1, RPS6KB1 (PMID 24802810)
- ACKR3, CXCR4, FAP, VIM (PMID 35786050)
- ABCB1 (PMID 33009882)
- BCL2 (PMID 16012738)
- CCND1 (PMID 24566423)
- ICAM1 (PMID 20005942)
- PLAUR (PMID 36191607)
- TGFB1 (PMID 21539908)
- TGFB3 (PMID 38044485)

Ursolic Acid results in decreased expression of mRNA:
- ACKR3, ACTA2, CXCR4, FAP, VIM (PMID 35786050)
- ICAM1, MMP2, MMP9 (PMID 21539908)
- CTNNB1, TGFB3 (PMID 38044485)
- ABCB1 (PMID 33009882)
- ASMTL-AS1 (PMID 37300450)
- BCL2 (PMID 28868958)
- CCND1 (PMID 24566423)

Ursolic Acid results in increased expression of protein:
- CDKN1A, CDKN1B, DDIT3, HSPA5 (PMID 24802810)
- BAX (PMID 16012738)
- SIGMAR1 (PMID 36587836)

Ursolic Acid results in increased phosphorylation of protein:
- ACACA, BCL2, EIF2AK3, EIF2S1 (PMID 24802810)

Ursolic Acid results in increased activity of protein:
- CASP3, CASP8 (PMID 20005942)
- BAK1 (PMID 20630652)
- ERN1 (PMID 24802810)

Ursolic Acid results in decreased activity of protein:
- TOP1, TOP2A (PMID 10860928)
- CYP2C19 (PMID 15043991)
- PTPN1 (PMID 27085377)

Ursolic Acid results in decreased phosphorylation of protein:
- AKT1 (PMID 19344998)
- MTOR (PMID 24802810)

Ursolic Acid results in decreased secretion of protein:
- CXCL12 (PMID 35786050)
- PLAU (PMID 36191607)

Ursolic Acid affects the expression of protein:
- ACTA2 (PMID 35786050)

Ursolic Acid results in increased localization of protein:
- AIFM1 (PMID 20630652)

Ursolic Acid binds to protein:
- CDC25B (PMID 39180863)

Ursolic Acid affects the localization of protein:
- CYCS (PMID 16012738)

Ursolic Acid results in increased expression of mRNA:
- MIR140 (PMID 38044485)

Ursolic Acid results in increased cleavage of protein:
- PARP1 (PMID 16012738)

Ursolic Acid analog results in decreased expression of mRNA:
- RELA (PMID 26134000)

Ursolic Acid analog results in decreased expression of protein:
- RELA (PMID 26134000)

Interactions in context:
- ABCB1 protein inhibits the reaction [Ursolic Acid results in increased susceptibility to Doxorubicin] (PMID 33009882)
- AIFM1 mutant form results in decreased susceptibility to Ursolic Acid (PMID 20630652)
- Ursolic Acid inhibits the reaction [APP protein modified form results in decreased expression of RPT-3 protein] (PMID 34902447)
- Ursolic Acid inhibits the reaction [APP protein modified form results in increased susceptibility to Serotonin] (PMID 34902447)
- Ursolic Acid inhibits the reaction [ochratoxin A results in increased expression of BAX protein] (PMID 36587836)
- Ursolic Acid inhibits the reaction [BCL2 protein binds to BECN1 protein] (PMID 24802810)
- Ursolic Acid inhibits the reaction [ochratoxin A results in decreased expression of BCL2 protein] (PMID 36587836)
- [Ursolic Acid results in increased phosphorylation of BCL2 protein] inhibits the reaction [BCL2 protein binds to BECN1 protein] (PMID 24802810)
- acetyl-aspartyl-glutamyl-valyl-aspartal inhibits the reaction [Ursolic Acid results in increased cleavage of and results in increased activity of CASP3 protein] (PMID 16012738)
- Ursolic Acid results in increased cleavage of and results in increased activity of CASP3 protein (PMID 16012738)
- [Ursolic Acid co-treated with 2-Methoxyestradiol] results in decreased expression of CCND1 mRNA (PMID 38044485)
- [Ursolic Acid co-treated with 2-Methoxyestradiol] results in decreased expression of CTNNB1 mRNA (PMID 38044485)
- Ursolic Acid results in increased phosphorylation of and results in increased degradation of CTNNB1 protein (PMID 24566423)
- Ursolic Acid inhibits the reaction [CYP2C19 protein results in increased metabolism of Mephenytoin] (PMID 15043991)
- 1,2-bis(2-aminophenoxy)ethane N,N,N',N'-tetraacetic acid acetoxymethyl ester inhibits the reaction [Ursolic Acid results in increased expression of DDIT3 protein] (PMID 24802810)
- Acetylcysteine inhibits the reaction [Ursolic Acid results in increased expression of DDIT3 protein] (PMID 24802810)
- EIF2AK3 mutant form inhibits the reaction [Ursolic Acid results in increased expression of DDIT3 protein] (PMID 24802810)
- ursodoxicoltaurine inhibits the reaction [Ursolic Acid results in increased expression of DDIT3 protein] (PMID 24802810)
- Ursolic Acid inhibits the reaction [ochratoxin A promotes the reaction [bardoxolone methyl results in increased expression of DDIT3 protein]] (PMID 36587836)
- Ursolic Acid inhibits the reaction [ochratoxin A results in increased expression of DDIT3 protein] (PMID 36587836)
- EIF2AK3 mutant form inhibits the reaction [Ursolic Acid results in increased phosphorylation of EIF2S1 protein] (PMID 24802810)
- Ursolic Acid inhibits the reaction [HSPA5 protein binds to EIF2AK3 protein] (PMID 24802810)
- Ursolic Acid inhibits the reaction [ochratoxin A results in increased phosphorylation of EIF2AK3 protein] (PMID 36587836)
- ursodoxicoltaurine inhibits the reaction [Ursolic Acid results in increased phosphorylation of EIF2S1 protein] (PMID 24802810)
- Ursolic Acid inhibits the reaction [ochratoxin A results in increased phosphorylation of EIF2S1 protein] (PMID 36587836)
- Ursolic Acid inhibits the reaction [ochratoxin A results in increased expression of ERN1 protein] (PMID 36587836)
- Ursolic Acid inhibits the reaction [Carbon Tetrachloride results in increased expression of GPT protein] (PMID 39500482)
- 1,2-bis(2-aminophenoxy)ethane N,N,N',N'-tetraacetic acid acetoxymethyl ester inhibits the reaction [Ursolic Acid results in increased expression of HSPA5 protein] (PMID 24802810)
- Acetylcysteine inhibits the reaction [Ursolic Acid results in increased expression of HSPA5 protein] (PMID 24802810)
- ursodoxicoltaurine inhibits the reaction [Ursolic Acid results in increased expression of HSPA5 protein] (PMID 24802810)
- Ursolic Acid inhibits the reaction [ochratoxin A results in increased expression of HSPA5 protein] (PMID 36587836)
- Ursolic Acid inhibits the reaction [ochratoxin A results in decreased expression of LONP1 protein] (PMID 36587836)
- [Ursolic Acid co-treated with Irinotecan] results in decreased secretion of and results in decreased activity of and results in decreased expression of MMP2 protein (PMID 36191607)
- [Ursolic Acid co-treated with Oleanolic Acid co-treated with Irinotecan] results in decreased secretion of and results in decreased activity of and results in decreased expression of MMP2 protein (PMID 36191607)
- [Ursolic Acid co-treated with Oleanolic Acid] results in decreased secretion of and results in decreased activity of and results in decreased expression of MMP2 protein (PMID 36191607)
- Ursolic Acid results in decreased secretion of and results in decreased activity of and results in decreased expression of MMP2 protein (PMID 36191607)
- [Ursolic Acid co-treated with Irinotecan] results in decreased secretion of and results in decreased activity of and results in decreased expression of MMP9 protein (PMID 36191607)
- [Ursolic Acid co-treated with Oleanolic Acid co-treated with Irinotecan] results in decreased secretion of and results in decreased expression of MMP9 protein (PMID 36191607)
- [Ursolic Acid co-treated with Oleanolic Acid] results in decreased secretion of and results in decreased activity of and results in decreased expression of MMP9 protein (PMID 36191607)
- Ursolic Acid results in decreased secretion of and results in decreased activity of and results in decreased expression of MMP9 protein (PMID 36191607)
- ursodoxicoltaurine inhibits the reaction [Ursolic Acid results in decreased phosphorylation of MTOR protein] (PMID 24802810)
- Ursolic Acid analog results in decreased phosphorylation of and results in increased expression of NFKBIA protein (PMID 26134000)
- [Ursolic Acid co-treated with Irinotecan] results in decreased secretion of PLAU protein (PMID 36191607)
- [Ursolic Acid co-treated with Oleanolic Acid co-treated with Irinotecan] results in decreased secretion of PLAU protein (PMID 36191607)
- [Ursolic Acid co-treated with Oleanolic Acid] results in decreased secretion of PLAU protein (PMID 36191607)
- [Ursolic Acid co-treated with Irinotecan] results in increased secretion of and results in decreased expression of PLAUR protein (PMID 36191607)
- [Ursolic Acid co-treated with Oleanolic Acid co-treated with Irinotecan] results in increased secretion of and results in decreased expression of PLAUR protein (PMID 36191607)
- [Ursolic Acid co-treated with Oleanolic Acid] results in increased secretion of and results in decreased expression of PLAUR protein (PMID 36191607)
- Ursolic Acid inhibits the reaction [bardoxolone methyl results in decreased expression of SIGMAR1 protein] (PMID 36587836)
- Ursolic Acid inhibits the reaction [ochratoxin A results in decreased expression of SIGMAR1 protein] (PMID 36587836)
- [Ursolic Acid co-treated with 2-Methoxyestradiol] results in decreased expression of TGFB3 mRNA (PMID 38044485)

Effects on cell and tissue processes:
- Ursolic Acid inhibits the reaction [Paclitaxel results in increased apoptotic process], in Neurons, Cell Line, Tumor (PMID 38437959)
- Ursolic Acid results in increased apoptotic process, in Epithelial Cells, Cell Line, Tumor (PMID 28868958)
- Ursolic Acid results in increased apoptotic process, in HT29 Cells (PMID 38044485)
- Ursolic Acid results in increased autophagosome assembly, in Brain, Cell Line, Tumor (PMID 24802810)
- Ursolic Acid results in increased autophagy, in Brain, Cell Line, Tumor (PMID 24802810)
- ASMTL-AS1 inhibits the reaction [Ursolic Acid results in decreased cell chemotaxis], in Kidney, Cell Line, Tumor (PMID 37300450)
- Ursolic Acid results in decreased cell chemotaxis, in Kidney, Cell Line, Tumor (PMID 37300450)
- Ursolic Acid results in decreased cell chemotaxis, in Thyroid Gland, Cell Line, Tumor (PMID 35786050)
- Ursolic Acid results in decreased cell cycle phase transition, in Epithelial Cells, Cell Line, Tumor (PMID 28868958)
- 1,2-bis(2-aminophenoxy)ethane N,N,N',N'-tetraacetic acid acetoxymethyl ester inhibits the reaction [Ursolic Acid results in increased cell death], in Brain, Cell Line, Tumor (PMID 24802810)
- Acetylcysteine inhibits the reaction [Ursolic Acid results in increased cell death], in Brain, Cell Line, Tumor (PMID 24802810)
- EIF2AK3 mutant form inhibits the reaction [Ursolic Acid results in increased cell death], in Brain, Cell Line, Tumor (PMID 24802810)
- ERN1 mutant form inhibits the reaction [Ursolic Acid results in increased cell death], in Brain, Cell Line, Tumor (PMID 24802810)
- ursodoxicoltaurine inhibits the reaction [Ursolic Acid results in increased cell death], in Brain, Cell Line, Tumor (PMID 24802810)
- Ursolic Acid results in increased cell death, in Brain, Cell Line, Tumor (PMID 24802810)
- Ursolic Acid results in decreased cell growth, in Prostate, PC-3 Cells (PMID 39180863)
- ASMTL-AS1 inhibits the reaction [Ursolic Acid results in decreased cell migration], in Kidney, Cell Line, Tumor (PMID 37300450)
- Ursolic Acid results in decreased cell migration, in Kidney, Cell Line, Tumor (PMID 37300450)
- Ursolic Acid results in decreased cell population proliferation, in Brain, Cell Line, Tumor (PMID 24802810)
- Ursolic Acid results in decreased cell population proliferation, in Kidney, Cell Line, Tumor (PMID 37300450)
- Ursolic Acid results in decreased cell population proliferation, in Thyroid Gland, Fibroblasts, Cells, Cultured (PMID 35786050)
- Ursolic Acid results in decreased cell population proliferation, in Thyroid Gland, Cell Line, Tumor (PMID 35786050)
- ABCB1 protein inhibits the reaction [Ursolic Acid promotes the reaction [Doxorubicin results in decreased cellular metabolic process]], in Ovary, Cell Line, Tumor (PMID 33009882)
- Ursolic Acid inhibits the reaction [ochratoxin A results in decreased cellular metabolic process], in Kidney Tubules, Proximal, Epithelial Cells, Cell Line (PMID 36587836)
- Ursolic Acid inhibits the reaction [Paclitaxel results in decreased cellular metabolic process], in Neurons, Cell Line, Tumor (PMID 38437959)
- Ursolic Acid promotes the reaction [Doxorubicin results in decreased cellular metabolic process], in Ovary, Cell Line, Tumor (PMID 33009882)
- Ursolic Acid results in decreased cellular metabolic process, in Ovary, Cell Line, Tumor (PMID 33009882)
- Ursolic Acid results in decreased cellular metabolic process, in Kidney, Cell Line, Tumor (PMID 37300450)
- Ursolic Acid results in decreased cellular metabolic process, in MCF-7 Cells (PMID 38437959)
- Ursolic Acid results in decreased cellular metabolic process, in Thyroid Gland, Fibroblasts, Cells, Cultured (PMID 35786050)
- Ursolic Acid results in decreased cellular metabolic process, in Thyroid Gland, Cell Line, Tumor (PMID 35786050)
- Ursolic Acid results in decreased cellular metabolic process, in HT29 Cells (PMID 38044485)
- Ursolic Acid results in increased cellular metabolic process, in Kidney Tubules, Proximal, Epithelial Cells, Cell Line (PMID 36587836)
- [Ursolic Acid co-treated with Oleanolic Acid] affects metabolic process, in HT29 Cells (PMID 36191607)
- Ursolic Acid affects mitotic cell cycle process, in HT29 Cells (PMID 38044485)
- [Ursolic Acid affects mitotic cell cycle process] which results in increased mitotic G1 phase, in HT29 Cells (PMID 38044485)
- Ursolic Acid results in increased negative regulation of cell population proliferation, in Cell Line, Tumor (PMID 24566423)
- Ursolic Acid results in increased negative regulation of cell population proliferation, in Lung, Cell Line, Tumor (PMID 33459049)
- Ursolic Acid results in increased negative regulation of mitotic cell cycle, in Brain, Cell Line, Tumor (PMID 24802810)
- Ursolic Acid analog results in increased negative regulation of NF-kappaB transcription factor activity, in Lung, Epithelial Cells, Cell Line, Tumor (PMID 26134000)
- [Ursolic Acid results in increased degradation of CTNNB1 protein] which results in increased negative regulation of Wnt signaling pathway, in Cell Line, Tumor (PMID 24566423)
- Ursolic Acid results in increased negative regulation of Wnt signaling pathway, in Cell Line, Tumor (PMID 24566423)
- Ursolic Acid analog results in increased positive regulation of apoptotic process, in Lung, Epithelial Cells, Cell Line, Tumor (PMID 26134000)
- Ursolic Acid analog results in decreased positive regulation of cell population proliferation, in Lung, Epithelial Cells, Cell Line, Tumor (PMID 26134000)
- Ursolic Acid analog results in decreased positive regulation of mitotic cell cycle, in Lung, Epithelial Cells, Cell Line, Tumor (PMID 26134000)
- Ursolic Acid results in increased positive regulation of proteasomal protein catabolic process, in Cell Line, Tumor (PMID 24566423)
- [Ursolic Acid results in increased positive regulation of proteasomal protein catabolic process] which results in decreased activity of APP protein modified form, in Tissues (PMID 34902447)
- [Ursolic Acid results in increased positive regulation of proteasomal protein catabolic process] which results in decreased activity of SNCA protein, in Tissues (PMID 34902447)
- Acetylcysteine inhibits the reaction [Ursolic Acid results in increased reactive oxygen species metabolic process], in Brain, Cell Line, Tumor (PMID 24802810)
- Ursolic Acid affects reactive oxygen species metabolic process, in Kidney Tubules, Proximal, Epithelial Cells, Cell Line (PMID 36587836)
- [Ursolic Acid affects reactive oxygen species metabolic process] which results in increased abundance of Reactive Oxygen Species, in Kidney Tubules, Proximal, Epithelial Cells, Cell Line (PMID 36587836)
- Ursolic Acid inhibits the reaction [[ochratoxin A affects reactive oxygen species metabolic process] which results in increased abundance of Reactive Oxygen Species], in Kidney Tubules, Proximal, Epithelial Cells, Cell Line (PMID 36587836)
- Ursolic Acid results in increased reactive oxygen species metabolic process, in Brain, Cell Line, Tumor (PMID 24802810)
- [Ursolic Acid co-treated with Irinotecan] results in decreased wound healing, spreading of cells, in Colon, Cell Line (PMID 36191607)
- [Ursolic Acid co-treated with Irinotecan] results in decreased wound healing, spreading of cells, in HT29 Cells (PMID 36191607)
- [Ursolic Acid co-treated with Irinotecan] results in decreased wound healing, spreading of cells, in Colon, Cell Line, Tumor (PMID 36191607)
- [Ursolic Acid co-treated with Oleanolic Acid co-treated with Irinotecan] results in decreased wound healing, spreading of cells, in Colon, Cell Line (PMID 36191607)
- [Ursolic Acid co-treated with Oleanolic Acid co-treated with Irinotecan] results in decreased wound healing, spreading of cells, in HT29 Cells (PMID 36191607)
- [Ursolic Acid co-treated with Oleanolic Acid co-treated with Irinotecan] results in decreased wound healing, spreading of cells, in Colon, Cell Line, Tumor (PMID 36191607)
- [Ursolic Acid co-treated with Oleanolic Acid] results in decreased wound healing, spreading of cells, in HT29 Cells (PMID 36191607)
- [Ursolic Acid co-treated with Oleanolic Acid] results in decreased wound healing, spreading of cells, in Colon, Cell Line, Tumor (PMID 36191607)
- Ursolic Acid results in decreased wound healing, spreading of cells, in HT29 Cells (PMID 36191607)
- Ursolic Acid results in decreased wound healing, spreading of cells, in Colon, Cell Line, Tumor (PMID 36191607)
- Ursolic Acid results in decreased wound healing, spreading of cells, in Thyroid Gland, Cell Line, Tumor (PMID 35786050)
- Ursolic Acid results in increased wound healing, spreading of cells, in Colon, Cell Line (PMID 36191607)
- ABCB1 protein inhibits the reaction [[Ursolic Acid affects xenobiotic transport] which results in increased import of Doxorubicin], in Ovary, Cell Line, Tumor (PMID 33009882)
- Ursolic Acid affects xenobiotic transport, in Ovary, Cell Line, Tumor (PMID 33009882)
- [Ursolic Acid affects xenobiotic transport] which results in increased import of Doxorubicin, in Ovary, Cell Line, Tumor (PMID 33009882)
